Ortholog: serpin B5
KEGG ortholog K10139
Symbol: SERPINB5

Pathways:
  p53 signaling pathway (map04115)
  MicroRNAs in cancer (map05206)

Functional classification:
  KEGG Orthology (KO) > Brite Hierarchies > Protein families: metabolism > Peptidases and inhibitors
  Peptidases and inhibitors > Peptidase inhibitors > Family I4: serpin family

Genes in model organisms:
  Homo sapiens (human): SERPINB5
  Mus musculus (house mouse): Serpinb5
  Rattus norvegicus (rat): Serpinb5

Cross-references:
  GO: 0004867

References:
  Zou Z et al. Maspin, a serpin with tumor-suppressing activity in human mammary epithelial cells. Science 263:526-9 (1994) PMID:8290962
